One subsystem of iEC1356_Bl21DE3, a genome-scale metabolic model of Escherichia coli BL21(DE3): 37 reactions and 28 genes.
The model file names no subsystems; reactions are grouped by the subsystem or pathway that their identifiers have in BiGG, VMH, KEGG or MetaCyc, so a group may be only a fragment of its pathway.

- D-Alanyl-D-alanine + H2O => 2 D-Alanine in the cytosol. D-alanine-D-alanine dipeptidase (EC 3.4.13.22), encoded by ECD_RS07695.
- H2O + Two disacharide linked murein units, tripeptide crosslinked tripeptide (A2pm->A2pm) (middle of chain) => Two linked disacharide tripeptide murein units (uncrosslinked, middle of chain) in the periplasm. Murein L,D-endopeptidase (murein3px3p) (periplasm), no gene assigned.
- Two linked disacharide tripeptide murein units (uncrosslinked, middle of chain) => 2 N-Acetyl-D-glucosamine(anhydrous)N-Acetylmuramyl-tripeptide in the periplasm. Murein lytic transglycosylase (murein3p3p) (periplasm), encoded by emtA [ECD_RS06235] or ECD_RS14595 or Deleted [deleted] or ECD_RS22540 or ECD_RS13890 or ECD_RS13320.
- N-Acetyl-D-glucosamine(anhydrous)N-Acetylmuramyl-tripeptide + H2O => L-alanine-D-glutamate-meso-2,6-diaminoheptanedioate + N-Acetyl-D-glucosamine(anhydrous)N-Acetylmuramic acid in the periplasm. N-Acetyl-D-glucosamine(anhydrous)N-Acetylmuramyl-tripeptide amidase (periplasm), encoded by ECD_RS12135 or amiC [ECD_RS13910] or ECD_RS21265.
- L-alanine-D-glutamate-meso-2,6-diaminoheptanedioate [periplasm] + ATP [cytosol] + H2O [cytosol] => L-alanine-D-glutamate-meso-2,6-diaminoheptanedioate [cytosol] + ADP [cytosol] + H+ [cytosol] + Phosphate [cytosol]. Tripeptide (LalaDgluMdap) transport via ABC system (periplasm), encoded by ECD_RS06990 and oppB [ECD_RS06495] and ECD_RS06500 and oppD [ECD_RS06505] and ECD_RS06510.
- L-alanine-D-glutamate-meso-2,6-diaminoheptanedioate + H2O => Meso-2,6-Diaminoheptanedioate + L-alanine-D-glutamate in the cytosol. L-alanyl-gamma-D-glutamyl-meso-diaminopimelate hydrolase, encoded by ECD_RS06965.
- L-alanine-D-glutamate <=> L-alanine-L-glutamate in the cytosol. L-alanyl-gamma-glutamate epimerase (EC 5.1.1.20), encoded by ECD_RS06960.
- L-alanine-L-glutamate + H2O => L-Alanine + L-Glutamate in the cytosol. L-alanyl-gamma-L-glutamate peptidase (EC 3.4.13.18), encoded by ECD_RS01220.
- L-alanine-D-glutamate-meso-2,6-diaminoheptanedioate + ATP + UDP-N-acetylmuramate => ADP + H+ + Phosphate + UDP-N-acetylmuramoyl-L-alanyl-D-gamma-glutamyl-meso-2,6-diaminopimelate in the cytosol. UDP-N-acetylmuramate:L-alanyl-gamma-D-glutamyl-meso-diaminopimelate ligase, encoded by ECD_RS21595.
- N-Acetyl-D-glucosamine(anhydrous)N-Acetylmuramic acid [periplasm] + H+ [periplasm] => N-Acetyl-D-glucosamine(anhydrous)N-Acetylmuramic acid [cytosol] + H+ [cytosol]. GlcNAc-anhMurNAc transport in via proton symport (periplasm), encoded by ECD_RS02010.
- N-Acetyl-D-glucosamine(anhydrous)N-Acetylmuramic acid + H2O => N-Acetyl-D-glucosamine + 1,6-anhydrous-N-Acetylmuramate in the cytosol. N-Acetyl-D-glucosamine(anhydrous)N-Acetylmuramyl beta -1,4-N-acetylglucosaminidase, encoded by ECD_RS05875.
- 1,6-anhydrous-N-Acetylmuramate + ATP + H2O => N-acetylmuramate 6-phosphate + ADP + H+ in the cytosol. 1,6-anhydrous-N-Acetylmuramate kinase, encoded by ECD_RS08450.
- N-Acetyl-D-glucosamine(anhydrous)N-Acetylmuramyl-tripeptide [periplasm] + H+ [periplasm] => N-Acetyl-D-glucosamine(anhydrous)N-Acetylmuramyl-tripeptide [cytosol] + H+ [cytosol]. GlcNAc-anhMurNAc tripeptide transport in via proton symport (periplasm), encoded by ECD_RS02010.
- N-Acetyl-D-glucosamine(anhydrous)N-Acetylmuramyl-tripeptide + H2O => L-alanine-D-glutamate-meso-2,6-diaminoheptanedioate + N-Acetyl-D-glucosamine(anhydrous)N-Acetylmuramic acid in the cytosol. N-Acetyl-D-glucosamine(anhydrous)N-Acetylmuramyl-tripeptide amidase, encoded by ECD_RS00575.
- N-Acetyl-D-glucosamine(anhydrous)N-Acetylmuramyl-tripeptide + H2O => N-Acetyl-D-glucosamine + 1,6-anhydrous-N-Acetylmuramyl-tripeptide in the cytosol. N-Acetyl-D-glucosamine(anhydrous)N-Acetylmuramyl-tripeptide beta -1,4-N-acetylglucosaminidase, encoded by ECD_RS05875.
- 1,6-anhydrous-N-Acetylmuramyl-tripeptide + H2O => L-alanine-D-glutamate-meso-2,6-diaminoheptanedioate + 1,6-anhydrous-N-Acetylmuramate in the cytosol. Anhydrous-N-Acetylmuramyl-tripeptide amidase, encoded by ECD_RS00575.
- H2O + Two disacharide linked murein units, pentapeptide corsslinked tripeptide (A2pm->A2pm) (middle of chain) => Two linked disacharide pentapeptide and tripeptide murein units (uncrosslinked, middle of chain) in the periplasm. Murein L,D-endopeptidase (murein5px3p) (periplasm), no gene assigned.
- H2O + Three disacharide linked murein units (tetrapeptide crosslinked tetrapeptide (A2pm->D-ala) & tetrapeptide corsslinked tetrapeptide (A2pm->D-ala)) (middle of chain) => Three disacharide linked murein units (tetrapeptide crosslinked tetrapeptide (A2pm->D-ala), one uncrosslinked tetrapaptide) (middle of chain) in the periplasm. Murein D,D-endopeptidase (murein4px4px4p) (periplasm), encoded by ECD_RS15870 or ECD_RS11680 or ECD_RS10700.
- Three disacharide linked murein units (tetrapeptide crosslinked tetrapeptide (A2pm->D-ala), one uncrosslinked tetrapaptide) (middle of chain) => N-Acetyl-D-glucosamine(anhydrous)N-Acetylmuramyl-tetrapeptide + Two disacharide linked murein units, tetrapeptide corsslinked tetrapeptide (A2pm->D-ala) (middle of chain) in the periplasm. Murein lytic transglycosylase (murein4px4p4p) (periplasm), encoded by ECD_RS13320 or emtA [ECD_RS06235] or ECD_RS14595 or Deleted [deleted] or ECD_RS22540 or ECD_RS13890.
- N-Acetyl-D-glucosamine(anhydrous)N-Acetylmuramyl-tetrapeptide + H2O => D-Alanine + N-Acetyl-D-glucosamine(anhydrous)N-Acetylmuramyl-tripeptide in the periplasm. N-Acetyl-D-glucosamine(anhydrous)N-Acetylmuramyl-tetrapeptide L,D-carboxypeptidase (periplasmic), no gene assigned.
- N-Acetyl-D-glucosamine(anhydrous)N-Acetylmuramyl-tetrapeptide + H2O => L-alanine-D-glutamate-meso-2,6-diaminoheptanedioate-D-alanine + N-Acetyl-D-glucosamine(anhydrous)N-Acetylmuramic acid in the periplasm. N-Acetyl-D-glucosamine(anhydrous)N-Acetylmuramyl-tetrapeptide amidase (periplasm), encoded by ECD_RS12135 or amiC [ECD_RS13910] or ECD_RS21265.
- L-alanine-D-glutamate-meso-2,6-diaminoheptanedioate-D-alanine + H2O => L-alanine-D-glutamate-meso-2,6-diaminoheptanedioate + D-Alanine in the periplasm. Tetrapeptide L,D-carboxypeptidase (periplasm), no gene assigned.
- L-alanine-D-glutamate-meso-2,6-diaminoheptanedioate-D-alanine [periplasm] + ATP [cytosol] + H2O [cytosol] => L-alanine-D-glutamate-meso-2,6-diaminoheptanedioate-D-alanine [cytosol] + ADP [cytosol] + H+ [cytosol] + Phosphate [cytosol]. Tetrapeptide (LalaDgluMdapDala) transport via ABC system (periplasm), encoded by ECD_RS06490 and oppB [ECD_RS06495] and ECD_RS06500 and oppD [ECD_RS06505] and ECD_RS06510.
- L-alanine-D-glutamate-meso-2,6-diaminoheptanedioate-D-alanine + H2O => L-alanine-D-glutamate-meso-2,6-diaminoheptanedioate + D-Alanine in the cytosol. Tetrapeptide L,D-carboxypeptidase, encoded by ECD_RS06230.
- L-alanine-D-glutamate-meso-2,6-diaminoheptanedioate-D-alanine + ATP + UDP-N-acetylmuramate => ADP + H+ + Phosphate + UDP-N-acetylmuramoyl-L-alanyl-D-gamma-glutamyl-meso-2,6-diaminopimelate-D-alanine in the cytosol. UDP-N-acetylmuramate:L-alanyl-gamma-D-glutamyl-meso-diaminopimelate-D-alanine ligase, encoded by ECD_RS21595.
- H2O + UDP-N-acetylmuramoyl-L-alanyl-D-gamma-glutamyl-meso-2,6-diaminopimelate-D-alanine => D-Alanine + UDP-N-acetylmuramoyl-L-alanyl-D-gamma-glutamyl-meso-2,6-diaminopimelate in the cytosol. UDP-N-acetylmuramoyl-L-alanyl-D-gamma-glutamyl-meso-2,6-diaminopimelate-D-alanine L,D-carboxypeptidase, encoded by ECD_RS06230.
- N-Acetyl-D-glucosamine(anhydrous)N-Acetylmuramyl-tetrapeptide [periplasm] + H+ [periplasm] => N-Acetyl-D-glucosamine(anhydrous)N-Acetylmuramyl-tetrapeptide [cytosol] + H+ [cytosol]. GlcNAc-anhMurNAc tetrapeptide transport in via proton symport (periplasm), encoded by ECD_RS02010.
- N-Acetyl-D-glucosamine(anhydrous)N-Acetylmuramyl-tetrapeptide + H2O => D-Alanine + N-Acetyl-D-glucosamine(anhydrous)N-Acetylmuramyl-tripeptide in the cytosol. N-Acetyl-D-glucosamine(anhydrous)N-Acetylmuramyl-tetrapeptide L,D-carboxypeptidase, encoded by ECD_RS06230.
- N-Acetyl-D-glucosamine(anhydrous)N-Acetylmuramyl-tetrapeptide + H2O => L-alanine-D-glutamate-meso-2,6-diaminoheptanedioate-D-alanine + N-Acetyl-D-glucosamine(anhydrous)N-Acetylmuramic acid in the cytosol. N-Acetyl-D-glucosamine(anhydrous)N-Acetylmuramyl-tetrapeptide amidase, encoded by ECD_RS00575.
- N-Acetyl-D-glucosamine(anhydrous)N-Acetylmuramyl-tetrapeptide + H2O => N-Acetyl-D-glucosamine + 1,6-anhydrous-N-Acetylmuramyl-tetrapeptide in the cytosol. N-Acetyl-D-glucosamine(anhydrous)N-Acetylmuramyl-tetrapeptide beta -1,4-N-acetylglucosaminidase, encoded by ECD_RS05875.
- 1,6-anhydrous-N-Acetylmuramyl-tetrapeptide + H2O => D-Alanine + 1,6-anhydrous-N-Acetylmuramyl-tripeptide in the cytosol. Anhydrous-N-Acetylmuramyl-tetrapeptide L,D-carboxypeptidase, encoded by ECD_RS06230.
- 1,6-anhydrous-N-Acetylmuramyl-tetrapeptide + H2O => L-alanine-D-glutamate-meso-2,6-diaminoheptanedioate-D-alanine + 1,6-anhydrous-N-Acetylmuramate in the cytosol. Anhydrous-N-Acetylmuramyl-tetrapeptide amidase, encoded by ECD_RS00575.
- H2O + Two disacharide linked murein units, tetrapeptide corsslinked tetrapeptide (A2pm->D-ala) (middle of chain) => Two linked disacharide tetrapeptide murein units (uncrosslinked, middle of chain) in the periplasm. Murein D,D-endopeptidase (murein4px4p) (periplasm), encoded by ECD_RS15870 or ECD_RS11680 or ECD_RS10700.
- Two linked disacharide tetrapeptide murein units (uncrosslinked, middle of chain) => 2 N-Acetyl-D-glucosamine(anhydrous)N-Acetylmuramyl-tetrapeptide in the periplasm. Murein lytic transglycosylase (murein4p4p) (periplasm), encoded by Deleted [deleted] or ECD_RS14595 or ECD_RS22540 or ECD_RS13890 or ECD_RS13320 or emtA [ECD_RS06235].
- H2O + Two disacharide linked murein units, tripeptide crosslinked tetrapeptide (A2pm->D-ala) (middle of chain) => Two linked disacharide tetrapeptide and tripeptide murein units (uncrosslinked, middle of chain) in the periplasm. Murein D,D-endopeptidase (murein3px4p) (periplasm), encoded by ECD_RS15870 or ECD_RS11680 or ECD_RS10700.
- Two linked disacharide tetrapeptide and tripeptide murein units (uncrosslinked, middle of chain) => N-Acetyl-D-glucosamine(anhydrous)N-Acetylmuramyl-tripeptide + N-Acetyl-D-glucosamine(anhydrous)N-Acetylmuramyl-tetrapeptide in the periplasm. Murein lytic transglycosylase (murein4p3p) (periplasm), encoded by emtA [ECD_RS06235] or Deleted [deleted] or ECD_RS14595 or ECD_RS22540 or ECD_RS13890 or ECD_RS13320.
- H2O + Two disacharide linked murein units, pentapeptide crosslinked tetrapeptide (A2pm->D-ala) (middle of chain) => Two linked disacharide pentapeptide and tetrapeptide murein units (uncrosslinked, middle of chain) in the periplasm. Murein D,D-endopeptidase (murein5px4p) (periplasm), encoded by ECD_RS15870 or ECD_RS11680 or ECD_RS10700.

Subsystem: Murein Recycling